# C8x-C8y:*-O1a:C8y+N4x-C8y+N4x
KEGG reaction class RC03365 (atom-type changes at the reaction centre, the different atoms and the matched atoms)

Substrate-product pairs:
- Indole-3-acetate / (2-Hydroxy-1H-indol-3-yl)acetate
- Protodeoxyviolaceinic acid / Deoxyviolaceinic acid
- Protoviolaceinic acid / Violaceinic acid

Reactions:
- Protodeoxyviolaceinic acid + Oxygen + NADPH + H+ <=> Deoxyviolaceinic acid + NADP+ + H2O (R11132)
- Protoviolaceinic acid + Oxygen + NADPH + H+ <=> Violaceinic acid + NADP+ + H2O (R11135)
- Protoviolaceinic acid + Oxygen + NADH + H+ <=> Violaceinic acid + NAD+ + H2O (R11373)
- Protodeoxyviolaceinic acid + Oxygen + NADH + H+ <=> Deoxyviolaceinic acid + NAD+ + H2O (R11374)
- Indole-3-acetate + NADH + H+ + Oxygen <=> (2-Hydroxy-1H-indol-3-yl)acetate + NAD+ + H2O (R11730)

Pathways:
- Staurosporine biosynthesis (rn00404)
- Metabolic pathways (rn01100)
- Biosynthesis of secondary metabolites (rn01110)

Orthologs:
- violacein synthase [EC:1.14.13.224] (K20090)
